MNXR189165: Taurolithocholic Acid 3-Sulfate

Reaction: adenosine 3',5'-bisphosphate + taurolithocholate 3-sulfate + H(+) = 3'-phosphoadenylyl sulfate + taurolithocholate
Mass and charge balanced.
Compounds:
- adenosine 3',5'-bisphosphate (MNXM1103458; chebi:58343), C10H11N5O10P2, charge -4, SMILES NC1=NC=NC2=C1N=CN2[C@@H]1O[C@H](COP(=O)([O-])[O-])[C@@H](OP(=O)([O-])[O-])[C@H]1O
- taurolithocholate 3-sulfate (MNXM1950; chebi:58301), C26H43NO8S2, charge -2, SMILES C[C@H](CCC(=O)NCCS(=O)(=O)[O-])[C@H]1CC[C@H]2[C@@H]3CC[C@@H]4C[C@H](OS(=O)(=O)[O-])CC[C@]4(C)[C@H]3CC[C@]12C
- H(+) (MNXM1; mnx:PROTON), H, charge 1, SMILES [H+]
- 3'-phosphoadenylyl sulfate (MNXM1104555; chebi:58339), C10H11N5O13P2S, charge -4, SMILES NC1=NC=NC2=C1N=CN2[C@@H]1O[C@H](COP(=O)([O-])OS(=O)(=O)[O-])[C@@H](OP(=O)([O-])[O-])[C@H]1O
- taurolithocholate (MNXM731413; chebi:17179), C26H44NO5S, charge -1, SMILES C[C@H](CCC(=O)NCCS(=O)(=O)[O-])[C@H]1CC[C@H]2[C@@H]3CC[C@@H]4C[C@H](O)CC[C@]4(C)[C@H]3CC[C@]12C
EC numbers: 2.8.2.14 (bile-salt sulfotransferase)

The same reaction in each source database:
- BiGG HC02198c (Taurolithocholic Acid 3-Sulfate): H+ + Adenosine 3',5'-bisphosphate + 2-[(4R)-4-[(1S,2S,5R,7R,10R,11S,14R,15R)-2,15-dimethyl-5-(sulfonatooxy)tetracyclo[8.7.0.0^{2,7}.0^{11,15}]heptadecan-14-yl]pentanamido]ethane-1-sulfonate = 3'-Phosphoadenylyl sulfate + Taurolithocholate
- KEGG R03987 (3'-phosphoadenylylsulfate:taurolithocholate sulfotransferase): 3'-Phosphoadenylyl sulfate + Taurolithocholate <=> Adenosine 3',5'-bisphosphate + Taurolithocholate sulfate
- MetaCyc BILE-SALT-SULFOTRANSFERASE-RXN: 3'-phosphoadenylyl-sulfate + taurolithocholate => adenosine 3',5'-bisphosphate + taurolithocholate sulfate + H+
- Rhea 14013: taurolithocholate + 3'-phosphoadenylyl sulfate = taurolithocholate 3-sulfate + adenosine 3',5'-bisphosphate + H(+)
- ModelSEED rxn02801 (3'-Phosphoadenylylsulfate:taurolithocholate sulfotransferase; 3'-phosphoadenylyl-sulfate:glycolithocholate sulfotransferase; BAST I; R03987; bile acid sulfotransferase I; bile acid:3'-phosphoadenosine-5'-phosphosulfate sulfotransferase; bile salt:3'phosphoadenosine-5'-phosphosulfate:sulfotransferase; bile-salt sulfotransferase; glycolithocholate sulfotransferase): 3-phosphoadenylylsulfate + Taurolithocholate = Adenosine 3-5-bisphosphate + H+ + Taurolithocholate sulfate
- VMH HC02198c: Phosphoadenosine phosphosulfate + taurolithocholate => h + adenosine 3,5-bismonophosphate(4-) + 2-[(4R)-4-[(1S,2S,5R,7R,10R,11S,14R,15R)-2,15-dimethyl-5-(sulfonatooxy)tetracyclo[8.7.0.0^{2,7}.0^{11,15}]heptadecan-14-yl]penta...
